Increased, DNA damage and mutation
Key event 1669, AOP-Wiki

Level of organisation: Cellular
Component: process DNA damage response, detection of DNA damage (GO:0042769), object site of DNA damage (GO:0090734), action increased
Component: process mutation (D009154), action increased
Component: process chromosome breakage (GO:0031052), object chromosome (GO:0005694), action increased
Component: process chromosomal instability (MP:0008866), object chromosome (GO:0005694), action increased
Component: process abnormal DNA repair (MP:0008058), object DNA repair complex (GO:1990391), action increased
Upstream events: Increase, Reactive oxygen species; Substance interaction with the lung resident cell membrane components; Secondary genotoxicity
Downstream events: Increase, Cell Proliferation; Genomic instability; Inadequate DNA repair; Increase Chromosomal Aberrations
Taxa (evidence): mammals
Life stages: Adult
Sex: Unspecific

Part of:
- Frustrated phagocytosis-induced lung cancer (AOP 303, as key event)
- Frustrated phagocytosis leads to malignant mesothelioma (AOP 409, as key event)
- Aryl hydrocarbon receptor activation leading to lung cancer through IL-6 toxicity pathway (AOP 416, as key event)
- Aryl hydrocarbon receptor activation leading to lung cancer through AHR-ARNT toxicity pathway (AOP 417, as key event)
- DNA damage and mutations leading to Metastatic Breast Cancer (AOP 443, as molecular initiating event)
- Interaction with lung resident cell membrane components leads to lung cancer (AOP 451, as key event)

How it works:
DNA damages are alteration of the DNA backbone including abasic site, single or double strand breaks or inter-strand crosslinks. These damages could be recognized and repaired by specialized enzymes. However, if damages persist, mutation in the DNA sequences can occur. Unlike DNA damages, DNA mutations when both strands are modified cannot be repaired and are heritable. Mutations affect the genotype and could affect phenotype.
Different mechanisms are implicated in DNA damage such as oxidative burst, DNA repair dysfunction or centrosome amplification and chromosome instability [1].

How it is measured or detected:
DNA damages could be measured using different assays, such as micronucleus formation (OECD n°487) [2], comet assay with different protocols for the detection of double and single-strand breaks, DNA-DNA and DNA-protein crosslinks, adduct and oxidized nucleotides (OECD n°489) [3, 4] and γH2AX for the analysis of DNA strand breaks [5].
DNA mutation could be analyzed with Ames test or via the analysis of frequencies of mutations (OECD n°471) [6].

Taxonomic applicability:
The DNA damages and mutations can occur in mammals, male or female, and is generally measured in adults.

References:
1. Zhang Y. Cell toxicity mechanism and biomarker. 2018;7 1:34; doi: 10.1186/s40169-018-0212-7.
2. Kato T, Totsuka Y, Ishino K, Matsumoto Y, Tada Y, Nakae D, et al. Genotoxicity of multi-walled carbon nanotubes in both in vitro and in vivo assay systems. Nanotoxicology. 2013;7 4:452-61; doi: 10.3109/17435390.2012.674571.
3. Pacurari M, Yin XJ, Zhao J, Ding M, Leonard SS, Schwegler-Berry D, et al. Raw single-wall carbon nanotubes induce oxidative stress and activate MAPKs, AP-1, NF-kappaB, and Akt in normal and malignant human mesothelial cells. 2008;116 9:1211-7; doi: 10.1289/ehp.10924.
4. Hiraku Y, Guo F, Ma N, Yamada T, Wang S, Kawanishi S, et al. Multi-walled carbon nanotube induces nitrative DNA damage in human lung epithelial cells via HMGB1-RAGE interaction and Toll-like receptor 9 activation. Particle and fibre toxicology. 2016;13:16; doi: 10.1186/s12989-016-0127-7.
5. Catalan J, Siivola KM, Nymark P, Lindberg H, Suhonen S, Jarventaus H, et al. In vitro and in vivo genotoxic effects of straight versus tangled multi-walled carbon nanotubes. Nanotoxicology. 2016;10 6:794-806; doi: 10.3109/17435390.2015.1132345.
6. Fukai E, Sato H, Watanabe M, Nakae D, Totsuka Y. Establishment of an in vivo simulating co-culture assay platform for genotoxicity of multi-walled carbon nanotubes. Cancer science. 2018; doi: 10.1111/cas.13534.